Organism: Pyrococcus furiosus (strain ATCC 43587 / DSM 3638 / JCM 8422 / Vc1)

Sub-pathway: 2-(alpha-D-mannosyl)-D-glycerate from GDP-alpha-D-mannose (MPG route)
Step 1 of 2: Mannosyl-3-phosphoglycerate synthase, gene mngA (PF0591), UniProt Q8U380, EC 2.4.1.217
  (2R)-3-phosphoglycerate + GDP-alpha-D-mannose = 2-O-(alpha-D-mannosyl)-3-phosphoglycerate + GDP + H(+) [RHEA:13537]
  Location: Cytoplasm
Step 2 of 2: Mannosyl-3-phosphoglycerate phosphatase, gene mngB (PF0590), UniProt Q8U381, EC 3.1.3.70
  2-O-(alpha-D-mannosyl)-3-phosphoglycerate + H2O = (2R)-2-O-(alpha-D-mannosyl)-glycerate + phosphate [RHEA:19309]
  Cofactors: Mg(2+)
  Location: Cytoplasm
  Evidence for the pathway: by sequence model

Pathway: 2-(alpha-D-mannosyl)-D-glycerate biosynthesis (carbohydrate biosynthesis) in Pyrococcus furiosus (strain ATCC 43587 / DSM 3638 / JCM 8422 / Vc1).
